TSPAN10
Organism: Homo sapiens
Protein name: Tetraspanin-10

Ligands in cell-cell communication lists:
- ADAM10 (Disintegrin and metalloproteinase domain-containing protein 10): listed by CellTalkDB, Cellinker (via LIANA), LIANA consensus, NicheNet v2; PMID 28687716